Bacterial Cellulose and ECM Hydrogels: An Innovative Approach for Cardiovascular Regenerative Medicine
Bacterial Cellulose and ECM Hydrogels: An Innovative Approach for Cardiovascular Regenerative Medicine. Izabela Gabriela Rodrigues da Silva, et al. Int J Mol Sci. 2022 Apr;23(7):3955. PMC8999934, F1

Diagram of the metabolic pathway, stimulated by fructose and glucose, for bacterial cellulose biosynthesis. Glc: Glucose; ATP glucokinase (1); GP6: Glucose 6-phosphate; Phosphoglucomutase (2); G1P: Glucose 1-phosphate; UTP–glucose-1-phosphate uridylyltransferase (3); UDGP: UDP-glucose; Glucose 6-phosphate dehydrogenase (4); Gluconate-6-p: Gluconate-6-phosphate; Phosphoglycoisomerase (5); F6P: fructose 6-phosphate; Fructokinase ATP (6); F16P: Fructose 1,6-bisphosphate; Aldolase (7); Triose phosphate isomerase (8); DHAP: Dihydroxyacetone phosphate; GAP: glyceraldehyde 3-phosphate; Glyceraldehyde 3-phosphate dehydrogenase (9); 3PG: 3-Phosphoglyceric acid; Phosphoglyceratomutase (10); 2PG: 2-Phosphoglyceric acid; Enolase (11); PEP: 2-phosphoenolpyruvate; Pyruvatokinase (12); Pyruvate diphosphate dikinase (13); PYR: Pyruvate; 6-phosphogluconate dehydrogenase (14); RIBU5P: Ribulose 5-phosphate; Phosphorribulose epimerase (15); Phosphorribulose isomerase (16); RIB5P: Ribose 5-phosphate; XYL5P: Xylulose 5-phosphate; Transacetolase (17); SED7P: sedoheptulose 7-phosphate; E4P: Erythrose 4-phosphate; GAP: glyceraldehyde 3-phosphate; Transaldolase (18).
